ZC3H11A (Homo sapiens): relations recorded in PhosphoSitePlus

ZC3H11A has its phosphorylation controlled by CDK1 [PMID 18234856, 18669648, 18847512, 20815410, 20860994, 21406692 and 15 more]; CDK2 [PMID 18234856, 18669648, 18847512, 20815410, 20860994, 21406692 and 15 more].